Pathway figure: COVID-19 Mortality Risk Correlates Inversely with Vitamin D3 Status, and a Mortality Rate Close to Zero Could Theoretically Be Achieved at 50 ng/mL 25(OH)D3: Results of a Systematic Review and Meta-Analysis
Paper: COVID-19 Mortality Risk Correlates Inversely with Vitamin D3 Status, and a Mortality Rate Close to Zero Could Theoretically Be Achieved at 50 ng/mL 25(OH)D3: Results of a Systematic Review and Meta-Analysis. Lorenz Borsche, et al. Nutrients. 2021 Oct;13(10):3596. PMC8541492, F1
Text mining of the figure suggests these Homo sapiens genes: SAMD9L, CYP27B1, CYP2R1

Caption: Metabolic pathway of vitamin D3: The chemical formula of calcitriol is used to illustrate the biochemistry of vitamin D and its metabilites using different colors. The vitamin D pathway is characterized by two subsequent hydroxylation steps. In the liver, 25-Hydroxylase produces 25(OH)D3 (calcidiol), which can be stored in fat tissue. 1-Alpha-hydroxylase generates the active steroid hormone 1,25(OH)2D3 (calcitriol), which regulates calcium metabolism as well as the innate and adaptive immune system.
